Reaction: 1,2-Diacyl-sn-glycerol(16:0/18:3(6Z,9Z,12Z)) (MNXM1091515) + ATP (MNXM3) = 1-hexadecanoyl-2-6,9,12-octadecatrienoyl-sn-glycerol-3-phosphate (MNXM1093529) + ADP (MNXM40333)
Not balanced or not checked.
Compounds:
- 1,2-Diacyl-sn-glycerol(16:0/18:3(6Z,9Z,12Z)) (MNXM1091515; biggM:12dgr160183n6)
- ATP (MNXM3; chebi:30616), C10H12N5O13P3, charge -4, SMILES NC1=NC=NC2=C1N=CN2[C@@H]1O[C@H](COP(=O)([O-])OP(=O)([O-])OP(=O)([O-])[O-])[C@@H](O)[C@H]1O
- 1-hexadecanoyl-2-6,9,12-octadecatrienoyl-sn-glycerol-3-phosphate (MNXM1093529; biggM:pa160183n6)
- ADP (MNXM40333; chebi:456216), C10H12N5O10P2, charge -3, SMILES NC1=NC=NC2=C1N=CN2[C@@H]1O[C@H](COP(=O)([O-])OP(=O)([O-])[O-])[C@@H](O)[C@H]1O

The same reaction in each source database:
- BiGG: ADP C10H12N5O10P2 + H+ + 1-hexadecanoyl-2-6,9,12-octadecatrienoyl-sn-glycerol-3-phosphate = ATP C10H12N5O13P3 + 1,2-Diacyl-sn-glycerol(16:0/18:3(6Z,9Z,12Z))

Names: Diacylglycerol kinase(16:0/18:3(6Z,9Z,12Z))

Source identifiers: BiGG DAGK_PALM_GLNA_c
MetaNetX MNXR155646
